UQCRBP1 (Homo sapiens): relations recorded in Comparative Toxicogenomics Database

UQCRBP1 is affected by 5-methyl-4-oxido-2-pyrazin-4-iumcarboxylic acid [PMID 25352640]; benzo[a]pyrene [PMID 27901495]; chloropicrin [PMID 26352163]; cisplatin [PMID 27392435].